p53 dependent signaling pathway
Organism: Homo sapiens
Source: CPAD, pathway

Members (4):
1. IFNA13, ING1, MSLN, XRCC5